Drug: Smectite
KEGG drug D08519
Also called: Smecta (TN)

## Efficacy
* Antacid, Antidiarrheal

## Cross-references
* CAS: 12199-37-0
* PubChem: 96025204
